ITGAV+ITGB3
Organism: Homo sapiens
Identifier: complex of P05106_P06756

Regulation collected from pathway and interaction resources:
- SPP1 (Osteopontin) activates ITGAV+ITGB3 [CellChatDB, CellPhoneDB, ICELLNET, SIGNOR; PMID 21907263, 17868879, 7532190, 10835423]
- PLAUR (Urokinase plasminogen activator surface receptor) acts on ITGAV+ITGB3 [CellPhoneDB, ICELLNET; PMID 11053440, 12615913, 14985115]
- TNC (Tenascin) activates ITGAV+ITGB3 [Baccin2019, CellChatDB, CellPhoneDB, ICELLNET, SIGNOR; PMID 16988024, 9314546, 38058842]
- VTN (Vitronectin) acts on ITGAV+ITGB3 [Baccin2019, CellChatDB, CellPhoneDB, ICELLNET; PMID 16988024, 10037797, 11331280]
- EDIL3 (EGF-like repeat and discoidin I-like domain-containing protein 3) acts on ITGAV+ITGB3 [Baccin2019, ICELLNET; PMID 25980764, 28846069]
- FBN1 (Fibrillin-1) acts on ITGAV+ITGB3 [Baccin2019, ICELLNET; PMID 16988024, 20686071]
- FCER2 (Low affinity immunoglobulin epsilon Fc receptor) acts on ITGAV+ITGB3 [CellChatDB, CellPhoneDB, ICELLNET; PMID 10037797, 22560905]
- FN1 (Fibronectin) acts on ITGAV+ITGB3 [Baccin2019, CellChatDB, CellPhoneDB, ICELLNET; PMID 16988024, 33731188]
- IGF1 (Insulin-like growth factor 1) acts on ITGAV+ITGB3 [CellChatDB, CellPhoneDB, Cellinker; PMID 28190785, 28873464]
- IGF2 (Insulin-like growth factor 2) acts on ITGAV+ITGB3 [CellChatDB, Cellinker; PMID 28190785, 28873464]
- L1CAM (Neural cell adhesion molecule L1) acts on ITGAV+ITGB3 [CellChatDB, CellPhoneDB, ICELLNET; PMID 9396761, 10871287]
- MFGE8 (Lactadherin) activates ITGAV+ITGB3 [Baccin2019, SIGNOR; PMID 16988024, 31958465]
- MMP2 (72 kDa type IV collagenase) acts on ITGAV+ITGB3 [Baccin2019, CellPhoneDB, ICELLNET; PMID 16988024, 20027628]
- PTN (Pleiotrophin) acts on ITGAV+ITGB3 [CellChatDB, Cellinker; PMID 25620911, 28356350]
- THY1 (Thy-1 membrane glycoprotein) acts on ITGAV+ITGB3 [CellChatDB, CellPhoneDB, ICELLNET; PMID 18346467, 29212879]
- ACAN (Aggrecan core protein) activates ITGAV+ITGB3 [SIGNOR; PMID 16051604]
- ANGPTL3 (Angiopoietin-related protein 3) acts on ITGAV+ITGB3 [CellChatDB, Cellinker, ICELLNET; PMID 11877390]
- ANGPTL4 (Angiopoietin-related protein 4) acts on ITGAV+ITGB3 [CellChatDB, Cellinker; PMID 30049845]
- CCN1 (CCN family member 1) acts on ITGAV+ITGB3 [Baccin2019; PMID 16988024]
- CCN2 (CCN family member 2) acts on ITGAV+ITGB3 [Baccin2019; PMID 16988024]
- CX3CL1 acts on ITGAV+ITGB3 [Baccin2019; PMID 23125415]
- DOK1 (Docking protein 1) inhibits ITGAV+ITGB3 [SIGNOR; PMID 19118207]
- FGF1 (Fibroblast growth factor 1) acts on ITGAV+ITGB3 [CellPhoneDB, ICELLNET; PMID 18441324]
- FGF2 (Fibroblast growth factor 2) acts on ITGAV+ITGB3 [CellPhoneDB, ICELLNET; PMID 28302677]
- FGG (Fibrinogen gamma chain) acts on ITGAV+ITGB3 [Baccin2019; PMID 16988024]
- IBSP (Integrin-binding sialoprotein) acts on ITGAV+ITGB3 [Baccin2019, CellChatDB; PMID 16988024]
- ICAM4 (Intercellular adhesion molecule 4) acts on ITGAV+ITGB3 [Baccin2019; PMID 16988024]
- ITGB1BP1 (Integrin beta-1-binding protein 1) inhibits ITGAV+ITGB3 [SIGNOR; PMID 19118207]
- LGALS3 (Galectin-3) activates ITGAV+ITGB3 [SIGNOR; PMID 32745890]
- NID1 (Nidogen-1) acts on ITGAV+ITGB3 [ICELLNET; PMID 9686320]
- NRG1 (Pro-neuregulin-1, membrane-bound isoform) acts on ITGAV+ITGB3 [CellChatDB, Cellinker; PMID 20682778]
- PECAM1 (Platelet endothelial cell adhesion molecule) acts on ITGAV+ITGB3 [Baccin2019; PMID 16988024]
- POSTN (Periostin) acts on ITGAV+ITGB3 [CellChatDB, Cellinker; PMID 26721738]
- TGFB1 (Transforming growth factor beta-1 proprotein) acts on ITGAV+ITGB3 [Baccin2019; PMID 27761847]
- TGFBI (Transforming growth factor-beta-induced protein ig-h3) activates ITGAV+ITGB3 [SIGNOR; PMID 26387839]
- THBS1 (Thrombospondin-1) acts on ITGAV+ITGB3 [CellChatDB, CellPhoneDB, Cellinker; PMID 2478219]
- TLN1 (Talin-1) activates ITGAV+ITGB3 [SIGNOR; PMID 19118207]
- Signalling regulators without a cited paper, each acts on ITGAV+ITGB3: COMP, DMP1, THBS2, THBS3, THBS4, TNN, TNR, TNXB [CellChatDB]; VWF [CellChatDB, CellPhoneDB]

Intercellular roles and location: adhesion, cell adhesion, cell surface, cell surface ligand, extracellular, intracellular, ligand, matrix adhesion, plasma membrane, plasma membrane transmembrane, receptor, transmembrane